Target: ARHGEF10L
Organism: Homo sapiens
Identifier: Q9HCE6
Protein name: Rho guanine nucleotide exchange factor 10-like protein

Regulation collected from pathway and interaction resources:
AR (Androgen receptor) regulates transcription of ARHGEF10L [HTRIdb; PMID 20610535]
ESR1 (Estrogen receptor) regulates transcription of ARHGEF10L [HTRIdb, PAZAR, ReMap, DoRothEA confidence B; PMID 18414489]
ESR2 (Estrogen receptor beta) regulates transcription of ARHGEF10L [PAZAR; PMID 21235772]
MITF (Microphthalmia-associated transcription factor) regulates transcription of ARHGEF10L [PAZAR, ReMap, DoRothEA confidence B; PMID 21258399]
SMARCA4 (SWI/SNF-related matrix-associated actin-dependent regulator of chromatin subfamily A member 4) regulates transcription of ARHGEF10L [PAZAR; PMID 19505939]
Binding partners, no direction known: ANXA9 [HPRD, SPIKE; PMID 16169070, 17145710]; DRAP1 [HPRD, SPIKE; PMID 16169070, 17145710]; NR4A1 [HPRD, SPIKE; PMID 16169070, 17145710]; SCN2A [HPRD, SPIKE; PMID 16169070, 17145710]

Intercellular roles and location: intracellular